(E)-sinapyl alcohol + acetyl-CoA = (E)-sinapoyl actetate + CoA
Rhea reaction RHEA:64620

Participants:
- (E)-sinapyl alcohol [trans-sinapyl alcohol]: CHEBI:64557; formula C11H14O4, charge 0; SMILES COc1cc(/C=C/CO)cc(OC)c1O
- acetyl-CoA [acetyl-CoA(4−)]: CHEBI:57288; formula C23H34N7O17P3S, charge -4; SMILES CC(=O)SCCNC(=O)CCNC(=O)[C@H](O)C(C)(C)COP(=O)([O-])OP(=O)([O-])OC[C@H]1O[C@@H](n2cnc3c(N)ncnc32)[C@H](O)[C@@H]1OP(=O)([O-])[O-]
- (E)-sinapoyl actetate [trans-sinapyl actetate]: CHEBI:156067; formula C13H16O5, charge 0; SMILES COc1cc(/C=C/COC(C)=O)cc(OC)c1O
- CoA [coenzyme A(4−)]: CHEBI:57287; formula C21H32N7O16P3S, charge -4; SMILES CC(C)(COP(=O)([O-])OP(=O)([O-])OC[C@H]1O[C@@H](n2cnc3c(N)ncnc32)[C@H](O)[C@@H]1OP(=O)([O-])[O-])[C@@H](O)C(=O)NCCC(=O)NCCS
Reaction SMILES (left to right): COC1=CC(/C=C/CO)=CC(OC)=C1O.CC(=O)SCCNC(=O)CCNC(=O)[C@H](O)C(C)(C)COP(=O)([O-])OP(=O)([O-])OC[C@H]1O[C@@H](N2C=NC3=C2N=CN=C3N)[C@H](O)[C@@H]1OP(=O)([O-])[O-]>>COC1=CC(/C=C/COC(C)=O)=CC(OC)=C1O.CC(C)(COP(=O)([O-])OP(=O)([O-])OC[C@H]1O[C@@H](N2C=NC3=C2N=CN=C3N)[C@H](O)[C@@H]1OP(=O)([O-])[O-])[C@@H](O)C(=O)NCCC(=O)NCCS
Status: approved, chemically balanced.

Enzymes curated in Swiss-Prot (1 proteins, 1 organisms):
- Petunia hybrida (Petunia): CFAT, Coniferyl alcohol acyltransferase (A1XWY7; physiological direction left-to-right; experimental; PMID:17241449)

Literature: PMID:17241449
